MNXR194386: reaction in the MetaNetX namespace

Reaction: (4S)-5,6-dihydro-4H-1,3-thiazine-4-carboxylate + H(+) + H2O = S-(acetaldehyde)-L-cysteine
Mass and charge balanced.
Compounds:
- (4S)-5,6-dihydro-4H-1,3-thiazine-4-carboxylate (MNXM1119317; chebi:156133), C5H6NO2S, charge -1, SMILES O=C([O-])[C@@H]1CCSC=N1
- H(+) (MNXM1; mnx:PROTON), H, charge 1, SMILES [H+]
- H2O (WATER; mnx:WATER), H2O, charge 0, SMILES [H]O[H]
- S-(acetaldehyde)-L-cysteine (MNXM1119444; chebi:156378), C5H9NO3S, charge 0, SMILES [NH3+][C@@H](CSCC=O)C(=O)[O-]

The same reaction in each source database:
- Rhea 65200: S-(acetaldehyde)-L-cysteine = (4S)-5,6-dihydro-4H-1,3-thiazine-4-carboxylate + H2O + H(+)
